TCP11 (Homo sapiens): relations recorded in Comparative Toxicogenomics Database

TCP11 is affected by Resveratrol [PMID 23557933]; benzo[a]pyrene [PMID 27901495]; bis(2-ethylhexyl) phthalate [PMID 31163220]; leflunomide [PMID 28988120]; rotenone [PMID 29955902]; valproic acid [PMID 29154799].